2-(2,4-dihydroxy-6-oxidobenzoyl)-5-hydroxy-3-methylbenzenolate + H(+) = norlichexanthone + H2O
Rhea reaction RHEA:73919

Left side:
- 2-(2,4-dihydroxy-6-oxidobenzoyl)-5-hydroxy-3-methylbenzenolate: CHEBI:193062; formula C14H10O6, charge -2; SMILES Cc1cc(O)cc([O-])c1C(=O)c1c([O-])cc(O)cc1O
- H(+) [hydron]: CHEBI:15378; formula H, charge 1; SMILES [H+]
Right side:
- norlichexanthone [norlichexanthone(1−)]: CHEBI:193063; formula C14H9O5, charge -1; SMILES Cc1cc([O-])cc2oc3cc(O)cc(O)c3c(=O)c12
- H2O [water]: CHEBI:15377; formula H2O, charge 0; SMILES O
Reaction SMILES (left to right): CC1=C(C(=O)C2=C(O)C=C(O)C=C2[O-])C([O-])=CC(O)=C1.[H+]>>CC1=C2C(=O)C3=C(C=C(O)C=C3O)OC2=CC([O-])=C1.[H]O[H]
Status: approved, chemically balanced.
Cross-references: MetaCyc RXN-16533
Comment: This reaction can occur spontaneously

Literature: PMID:23978092
